delphinidin 3-O-glucosyl-5-O-caffeoylglucoside-3'-O-glucoside (cpd24995) in ModelSEED biochemistry

formula C42H46O25, charge 0, mass 950.0; SMILES O=C(C=Cc1ccc(O)c(O)c1)OC[C@H]1O[C@@H](Oc2cc([O-])cc3[o+]c(-c4cc(O)c(O)c(O[C@@H]5O[C@H](CO)[C@@H](O)[C@H](O)[C@H]5O)c4)c(O[C@@H]4O[C@H](CO)[C@@H](O)[C@H](O)[C@H]4O)cc23)[C@H](O)[C@@H](O)[C@@H]1O; InChIKey BIBNUKILYWNEFA-XQCSBWSISA-N

Synonyms: delphinidin 3-O-glucosyl-5-O-(caffeoylglucoside-3'-O-glucoside)

MetaCyc CPD-7963

Formed in:
- Caffeoyl-CoA + Delphinidin 3,5,3'-triglucoside <=> CoA + delphinidin 3-O-glucosyl-5-O-caffeoylglucoside-3'-O-glucoside (rxn24709, EC 2.3.1.-)
- delphinidin 3-O-glucosyl-5-O-caffeoylglucoside + UDP-GLUCOSE => UDP + H+ + delphinidin 3-O-glucosyl-5-O-caffeoylglucoside-3'-O-glucoside (rxn24711, EC 2.4.1.-)
- UDP-glucose + delphinidin 3-O-glucosyl-5-O-caffeoylglucoside => UDP + H+ + delphinidin 3-O-glucosyl-5-O-caffeoylglucoside-3'-O-glucoside (rxn37350, EC 2.4.1.-)
Consumed in:
- Caffeoyl-CoA + delphinidin 3-O-glucosyl-5-O-caffeoylglucoside-3'-O-glucoside <=> CoA + Gentiodelphin (rxn24713, EC 2.3.1.-)